Ortholog: iron uptake system component EfeO
KEGG ortholog K07224
Symbol: efeO

Functional classification:
  KEGG Orthology (KO) > Brite Hierarchies > Protein families: signaling and cellular processes > Transporters
  Transporters > Other transporters > Electrochemical potential-driven transporters

Genes in model organisms:
  Escherichia coli K-12 MG1655: efeO
  Bacillus subtilis subsp. subtilis 168: efeM

Cross-references:
  COG: COG2822
  TC: 2.A.108.2.3

References:
  Rajasekaran MB et al. EfeO-cupredoxins: major new members of the cupredoxin superfamily with roles in bacterial iron transport. Biometals 23:1-17 (2010) PMID:19701722
  Cao J et al. EfeUOB (YcdNOB) is a tripartite, acid-induced and CpxAR-regulated, low-pH Fe2+ transporter that is cryptic in Escherichia coli K-12 but functional in E. coli O157:H7. Mol Microbiol 65:857-75 (2007) PMID:17627767
